microviridin 1777 biosynthetic gene cluster from Microcystis aeruginosa EAWAG127a (MIBiG BGC0002380)

Organism: Microcystis aeruginosa EAWAG127a (NCBI taxon 2529855)
Biosynthetic class: ribosomal, RiPP
Locus: SRLN01000012.1, positions 511794-516799
Annotation: completeness unknown, quality questionable.

Compounds
microviridin 1777: SMILES CC(=O)N[C@@H](CC1=CC=C(O)C=C1)C(=O)N[C@@H](CC(N)=O)C(=O)N[C@H](C(=O)N[C@@H]1C(=O)N[C@@H](CC(C)C)C(=O)N[C@H]2CCCCNC(=O)CC[C@@H](C(=O)N[C@@H](CC3=CC=CC=C3)C(=O)O)NC(=O)[C@H]3CCC(=O)OC[C@H](NC(=O)[C@@H]4CCCN4C(=O)[C@H](CC4=CC=C(O)C=C4)NC2=O)C(=O)N[C@@H](CC(=O)O[C@@H]1C)C(=O)N[C@@H](CC1=CNC2=CC=CC=C12)C(=O)N3)C(C)C; database ids npatlas:NPA029246

Genes, in cluster order
EZJ55_03500 (KAB0239817.1; 180 aa, + strand): N-acetyltransferase. predicted role: biosynthetic, additional
EZJ55_03505 (KAB0239818.1; 50 aa, + strand): microviridin/marinostatin family tricyclic proteinase inhibitor. predicted role: biosynthetic; domains mvnA, mvd
EZJ55_03510 (KAB0239819.1; 326 aa, + strand): MvdC family ATP-grasp ribosomal peptide maturase
EZJ55_03515 (KAB0239820.1; 324 aa, + strand): MvdD family ATP-grasp ribosomal peptide maturase
EZJ55_03520 (114 aa, + strand): IS4/IS5 family transposase
EZJ55_03525 (KAB0239821.1; 52 aa, + strand): microviridin/marinostatin family tricyclic proteinase inhibitor. predicted role: biosynthetic; domains mvnA, mvd

References: PMID 31989826